[L-Glutamate:ammonia ligase (ADP-forming)]
KEGG compound C01281
Also called: [L-Glutamate:ammonia ligase (ADP-forming)]-L-tyrosine; [Glutamine synthetase]-L-tyrosine

[Properties]
  Formula: C10H10N2O3R2

[Reactions]
  ATP + [L-Glutamate:ammonia ligase (ADP-forming)] <=> Diphosphate + Adenylyl-[L-glutamate:ammonia ligase (ADP-forming)] (R03473, EC 2.7.7.42)
  Adenylyl-[L-glutamate:ammonia ligase (ADP-forming)] + Orthophosphate <=> ADP + [L-Glutamate:ammonia ligase (ADP-forming)] (R03474, EC 2.7.7.89)

[Comment]
  L-Glutamate:ammonia ligase(ec 6.3.1.2) is inactivated by adenylation.
  See

[Cross-references]
  PubChem: 4500
